# Baz1b (bromodomain adjacent to zinc finger domain, 1B)

Organism: Mus musculus
Source: PhosphoSitePlus kinase-substrate dataset
Notation: residue and position, then seven residues on each side, with modifiable residues in lower case

Substrates (1):
- H2ax (H2A.X variant histone): Y142 AsQAsQEy_______ (in vivo, human kinase)
